MNXR178571: RXN4KF-169.c

Reaction: (+)-phytocassane C (MNXM114780) = (+)-phytocassane E (MNXM114782)
Not balanced or not checked.
Compounds:
- (+)-phytocassane C (MNXM114780; chebi:72668), C20H30O3, charge 0, SMILES C=CC1=CC(=O)[C@@H]2[C@H](CC[C@@H]3C(C)(C)[C@H](O)C[C@H](O)[C@@]23C)[C@@H]1C
- (+)-phytocassane E (MNXM114782; chebi:72675), C20H28O3, charge 0, SMILES C=CC1=CC(=O)[C@@H]2[C@H](CC[C@@H]3C(C)(C)C(=O)C[C@H](O)[C@@]23C)[C@@H]1C

The same reaction in each source database:
- ModelSEED rxn28854 (RXN4KF-169.c): phytocassane C = 2 H+ + 1beta-hydroxy-12,15-cassadien-3,11-dione
